Targeting SAMHD1: To overcome multiple anti-cancer drugs resistance in hematological malignancies
Targeting SAMHD1: To overcome multiple anti-cancer drugs resistance in hematological malignancies. Tao Wang, et al. Genes Dis. 2023 May;10(3):891-900. PMC10308132, F1

SAMHD1 hydrolyzes deoxynucleoside triphosphate (dNTPs), regulates the cell cycle, and inhibits innate immunity. SAMHD1 subunit forms tetramer mediates by GTP/dGTP binding to SAMHD1 guanine-specific allosteric sites (A1) and dNTPs binding to allosteric sites (A2). SAMHD1 tetramers are phosphorylated by the cyclinA2/CDK complex in S/G2 transition to inhibit SAMHD1 dNTPase activity and are dephosphorylated by protein phosphatase 2A (PP2A). SAMHD1 hydrolyzes dNTPs into deoxynucleoside and triphosphate to keep the intracellular balance of the dNTPs pool. SAMHD1 restricts retrovirus infections at reverse transcription stage by depleting intracellular dNTPs. SAMHD1 inhibits innate immunity by suppressing virus DNA replication in the cytoplasm and by keeping cytoplasm single-strand DNA at a low level insufficient to initiate cGAS-STING pathway to induce type Ι interferon secretion. SAMHD1 inhibits the TRAF6-TAK1axis to inhibit activation of the NF-κB signaling pathway. SAMHD1 binds the CtBP-interacting protein (CtIP) to mediate DNA double-strand break (DSB) end resection to initiate DNA homologous recombination repair. pSAMHD1, phosphorylated SAMHD1; TNF receptor-associated factor 6 (TRAF6); transforming growth factor β-activated kinase 1 (TAK1); IKK, inhibitor of kappa B kinase; cGAS, cyclic GMP-AMP synthase; cGAMP, cyclic guanosine monophosphate-adenosine monophosphate; STING, stimulator of interferon genes; IRF, interferon regulatory factor.

Automatic matches of the figure's words to Homo sapiens gene names (unchecked): CCNA2, SAMHD1, TRAF6, CGAS, IRF3, IRF7
